SynGO synapse annotation of Adam10
GO-CAM causal activity model. Organism: Mus musculus.
Rationale: Background: This paper shows that NLG1 is proteolytically cleaved in a two step process by the ADAM10 and gamma-secretase protease in sequence. Cleavage by ADAM10 ratains the synaptogenic activity of NLG1, but is needed for gamma-sectretase to complete the job and remove NLG1 activity. Fig.2: "Proteolytic Processing of NLG1 in Presenilin or ADAM Knockout Cells" - "Next we analyzed the metabolism of NLGs in mouse embryonic fibroblasts from Psen1-/-/Psen2-/- double knockout mice (DKO cells), which completely lacks the γ-secretase activity (Herreman et al., 2000). Accumulation of NLG-CTFs was observed upon the overexpression of hemagglutinin (HA)-tagged NLGs in DKO cells (Figure 2A). However, the levels of the accumulated NLG-CTFs were significantly reduced by the coexpression of human PS1, indicating that γ-secretase activity is responsible for the processing of NLG-CTFs" - "To test whether ADAM10 is involved in the processing of NLGs, we overexpressed HA-tagged NLG1 or NLG2 in murine embryonic fibroblasts (MEFs) obtained from ADAM10 knockout (Adam10-/-) or heterozygous (Adam10+/-) mice (Figure 2B) (Hartmann et al., 2002). In Adam10-/- MEF, the generation of sNLG1 was significantly reduced. In contrast, no change in NLG1 processing was observed in MEFs obtained from knockout mice of other ADAMs (i.e., Adam8-/-, Adam17-/-, Adam19-/-, Adam9-/-;Adam12-/-;Adam15-/- [TKO]) " Fig.3: "Pharmacological and Genetic Analyses of NLG1 Shedding in Neurons - "To further examine the role of ADAM10 in the processing of endogenous NLG1, we treated rat primary neurons obtained from E18 pups with INCB3619, a known ADAM10/17 inhibitor (Witters et al., 2008). INCB3619 abolished the secretion of sNLG1 in a similar manner to that of sAPPα, the latter being generated by ADAM10 (IC50: 1.6 μM) " - "Moreover, overexpression of ADAM10 in mouse primary neurons increased the production of sNLG1 (Figure S2B). Lastly, to demonstrate the physiological significance of ADAM10 in NLG1 processing in vivo, we incubated the brain microsome from postnatal day (P) 18 neuron-specific conditional ADAM10 knockout mice (Adam10flox/flox; CamKII-Cre) (Figure 3I). Notably, the levels of NLG1-FL were increased in the microsome fractions from brains of Adam10 conditional knockout mice, whereas sNLG1 production was significantly decreased (Figures 3J and 3K). Taken together, we concluded that the major physiological sheddase of NLG1 in brain is ADAM10." Fig.5: "Activity-Dependent Shedding of NLG1 in Primary Neurons" - "To investigate the effect of synaptic activity on NLG1 processing, we treated rat primary neuronal culture at day in vitro (DIV) 11 with a set of compounds. Fifteen minute treatments with glutamate or NMDA significantly increased the sNLG1 level in the conditioned media, which was abolished by addition of NMDA receptor antagonists (i.e., D-AP5 and MK-801)" Fig.8: "Effect of Truncated NLG1 on Spine Formation" - "To analyze the functional impact of NLG1 processing on its spinogenic activity, we overexpressed NLG1 and its derivatives in dentate granule cells of the organotypic hippocampal slice culture obtained from P6 rat, in which local-circuit synaptic interactions are preserved. Overexpression of NLG1-FL significantly increased the spine density at the apical dendrites of granule cells. " - "Unexpectedly, NLG1-ΔE increased the spine density at a similar level to NLG1-FL, suggesting that the NLG1-CTF lacking the ectodomain retains the spinogenic effect. However, NLG1-ICD failed to increase the spine density. Thus, the function of membrane-tethered form of NLG1-ICD (aka, NLG1-ΔE or NLG1-CTF) was abolished by liberation from the membrane by the γ-secretase cleavage and subsequent degradation. Finally, to directly test whether NLG1 shedding modulates the spinogenic function, we analyzed the dendritic spines of transfected rat hippocampal primary neurons obtained from E18 pups (Figure 8C). We transfected wild-type or PKQQ/AAAA mutant NLG1 together with green fluorescent protein (GFP) into primary neurons at DIV6 and fixed them at DIV20. The numbers of spines in neurons expressing wild-type NLG1 showed an increased trend compared to those in mock-transfected neurons, but not with a statistical significance. However, the spine density was significantly increased in neurons transfected with the mutant NLG1 (Figure 8D), suggesting that cleavage-deficient mutation enhanced the NLG1 function in primary neurons.". Experimental description: - "Hippocampal slice cultures were prepared from P6 rats as previously described..." - "Transfection of mutant NLG1 in rat hippocampal primary neurons were performed ..." - "For in vitro Cre-mediated Adam10 ablation, primary cortical neurons were obtained from E16 pups of Adam10flox/flox mice, ..." - Species of over-expressed ADAM10 is not stated in the publication.

Annotated activities:
1. activity of Adam10 [PMID 23083742]
   part of: protein catabolic process at postsynapse (occurs in glutamatergic synapse (part of hippocampal formation)) [PMID 23083742]

Gene products: Adam10